# D-xylose:NAD+ 1-oxidoreductase
KEGG reaction R01429

Equation:
D-Xylose + NAD+ <=> D-Xylonolactone + NADH + H+

Compounds:
NAD+ (C00003, C21H28N7O14P2)
NADH (C00004, C21H29N7O14P2)
H+ (C00080, H)
D-Xylose (C00181, C5H10O5)
D-Xylonolactone (C02266, C5H8O5)

Substrate-product pairs:
NAD+ / NADH (RC00001)
D-Xylose / D-Xylonolactone (RC00066)

Pathways:
Pentose and glucuronate interconversions (map00040)
Metabolic pathways (map01100)

Enzymes:
aldose 1-dehydrogenase (NAD+) (EC 1.1.1.121)
D-xylose 1-dehydrogenase (EC 1.1.1.175)

Orthologs:
D-xylose 1-dehydrogenase (NADP+, D-xylono-1,5-lactone-forming) (xdh, K14273)
D-xylose 1-dehydrogenase (xylB, K22185)

Cross-references:
RHEA: 13864
